Compound: Folinic acid
KEGG compound C03479
Also called: Leucovorin; 5-Formyltetrahydrofolate; L(-)-5-Formyl-5,6,7,8-tetrahydrofolic acid

## Properties
  Formula: C20H23N7O7
  Exact mass: 473.1659
  Mol weight: 473.44

## Reactions
  Folinic acid <=> 5,10-Methenyltetrahydrofolate + H2O (R02300, EC 2.1.2.10)
  ATP + Folinic acid + H+ <=> ADP + Orthophosphate + 5,10-Methenyltetrahydrofolate (R02301, EC 6.3.3.2)
  Folinic acid + L-Glutamate <=> Tetrahydrofolate + N-Formyl-L-glutamate (R03189, EC 2.1.2.5)
  tRNA containing 2-thiouridine + Glycine + Folinic acid + Reduced acceptor <=> tRNA containing 5-carboxymethylaminomethyl-2-thiouridine + Tetrahydrofolate + Acceptor + H2O (R08701)

## Pathways
  One carbon pool by folate (map00670)
  Metabolic pathways (map01100)
  Folate transport and metabolism (map04981)

## Comment
  Same as: D07986

## Cross-references
  CAS: 58-05-9
  PubChem: 6294
  ChEBI: 15640
  PDB-CCD: FFO[PDBj] FOZ[PDBj]
  J-GLOBAL: J9.322J
